MNXR117320: 3,3',5'-triiodothyronamine 3-deiodinase

Reaction: iodide (MNXM1371248) + Acceptor (MNXM8975) + 3',5'-diiodothyronamine (MNXM9934) = a reduced two electron carrier (MNXM36) + 3,3',5'-triiodothyronamine (MNXM8089)
Not balanced or not checked.
Compounds:
- iodide (MNXM1371248; chebi:16382), I, charge -1, SMILES [I-]
- Acceptor (MNXM8975; keggC:C00028)
- 3',5'-diiodothyronamine (MNXM9934; chebi:233342), C14H14I2NO2, charge 1, SMILES [NH3+]CCC1=CC=C(OC2=CC(I)=C(O)C(I)=C2)C=C1
- a reduced two electron carrier (MNXM36; metacycM:Donor-H2), H4*, charge 0, SMILES [H][*]([H])([H])[H]
- 3,3',5'-triiodothyronamine (MNXM8089; chebi:233343), C14H13I3NO2, charge 1, SMILES [NH3+]CCC1=CC(I)=C(OC2=CC(I)=C(O)C(I)=C2)C=C1

The same reaction in each source database:
- MetaCyc RXN-12053: 3,3',5'-triiodothyronamine + a reduced two electron carrier => 3',5'-diiodothyronamine + an oxidized electron carrier + iodide + H+
- ModelSEED rxn22360 (3,3',5'-triiodothyronamine 3-deiodinase; RXN-12053.c): 3,3',5'-triiodothyronamine + Donor-H2 = H+ + I- + Acceptor + 3',5'-T2AM
- ModelSEED rxn22361 (3,3',5'-triiodothyronamine 3-deiodinase; RXN-12053.e): 3,3',5'-triiodothyronamine + Donor-H2 = H+ + I- + Acceptor + 3',5'-T2AM
